Organism: Homo sapiens
Source: HPA subcellular, additional location

Members (3):
- ARID5B, CEP76, DYNC1LI1

Category: Cytosol;Nucleoplasm;Plasma membrane